One subsystem of iCW773R, a genome-scale metabolic model of Corynebacterium glutamicum ATCC 13032: 13 reactions and 15 genes.
The model file names no subsystems; reactions are grouped by the subsystem or pathway that their identifiers have in BiGG, VMH, KEGG or MetaCyc, so a group may be only a fragment of its pathway.

1. aspartokinase, EC 2.7.2.4
   L-Aspartate + ATP ⇌ 4-Phospho-L-aspartate + ADP  (cytosol)
   Genes: CGL_RS01330 [Cgl0251]

2. aspartate-semialdehyde dehydrogenase, EC 1.2.1.11
   L-Aspartate 4-semialdehyde + NADP+ + Phosphate ⇌ 4-Phospho-L-aspartate + H+ + NADPH  (cytosol)
   Genes: CGL_RS01335 [Cgl0252]

3. homoserine dehydrogenase (NADPH), EC 1.1.1.3
   L-Homoserine + NADP+ ⇌ L-Aspartate 4-semialdehyde + H+ + NADPH  (cytosol)
   Genes: CGL_RS05895 [Cgl1183]

4. dihydrodipicolinate synthase, EC 4.2.1.52
   L-Aspartate 4-semialdehyde + Pyruvate → 2,3-Dihydrodipicolinate + 2 H2O + H+  (cytosol)
   Genes: dapA [Cgl1971]

5. dihydrodipicolinate reductase (NADPH), EC 1.3.1.26
   2,3-Dihydrodipicolinate + H+ + NADPH → NADP+ + 2,3,4,5-Tetrahydrodipicolinate  (cytosol)
   Genes: dapB [Cgl1973]

6. diaminopimelate dehydrogenase, EC 1.4.1.16
   2 H+ + NADPH + Ammonium + 2,3,4,5-Tetrahydrodipicolinate → meso-2,6-Diaminoheptanedioate + NADP+  (cytosol)
   Genes: CGL_RS13060 [Cgl2617]

7. diaminopimelate decarboxylase, EC 4.1.1.20
   meso-2,6-Diaminoheptanedioate + H+ → CO2 + L-Lysine  (cytosol)
   Genes: lysA [Cgl1180] or Cgl2135

8. diaminopimelate epimerase, EC 5.1.1.7
   LL-2,6-Diaminoheptanedioate ⇌ meso-2,6-Diaminoheptanedioate  (cytosol)
   Genes: dapF [Cgl1943]

9. tetrahydrodipicolinate succinylase, EC 2.3.1.117
   H2O + Succinyl-CoA + 2,3,4,5-Tetrahydrodipicolinate → CoA + N-Succinyl-2-L-amino-6-oxoheptanedioate  (cytosol)
   Genes: dapD [Cgl1106] or CGL_RS05530 [Cgl1108]

10. succinyldiaminopimelate transaminase, EC 2.6.1.17
   2-Oxoglutarate + N-Succinyl-LL-2,6-diaminoheptanedioate ⇌ L-Glutamate + N-Succinyl-2-L-amino-6-oxoheptanedioate  (cytosol)
   Genes: Cgl0814

11. homoserine kinase, EC 2.7.1.39
   ATP + L-Homoserine → ADP + H+ + O-Phospho-L-homoserine  (cytosol)
   Genes: CGL_RS05895 [Cgl1183] and thrB [Cgl1184]

12. threonine synthase, EC 4.2.3.1
   H2O + O-Phospho-L-homoserine → Phosphate + L-Threonine  (cytosol)
   Genes: thrC [Cgl2220]

13. succinyl-diaminopimelate desuccinylase, EC 3.5.1.18
   H2O + N-Succinyl-LL-2,6-diaminoheptanedioate → LL-2,6-Diaminoheptanedioate + Succinate  (cytosol)
   Genes: dapE [Cgl1109]

Subsystem: Threonine and Lysine Metabolism